CCE1 (SGD:S000001494)
Organism: Saccharomyces cerevisiae S288C
Type: Gene Ontology causal activity model

Annotated activities:
- CCE1 has DNA endonuclease activity [direct assay: PMID 8413191]
- CCE1 acts in mitochondrion organization [genetic interaction: PMID 12198175]
Other statements:
- CCE1 (located in mitochondrial inner membrane) [direct assay: PMID 8413191]